Glycolysis

Organism: Homo sapiens
Source: Reactome R-HSA-70171; GO: canonical glycolysis (GO:0061621)

The reactions of glycolysis (e.g., van Wijk and van Solinge 2005) convert glucose 6-phosphate to pyruvate. The entire process is cytosolic. Glucose 6-phosphate is reversibly isomerized to form fructose 6-phosphate. Phosphofructokinase 1 catalyzes the physiologically irreversible phosphorylation of fructose 6-phosphate to form fructose 1,6-bisphosphate. In six reversible reactions, fructose 1,6-bisphosphate is converted to two molecules of phosphoenolpyruvate and two molecules of NAD+ are reduced to NADH + H+. Each molecule of phosphoenolpyruvate reacts with ADP to form ATP and pyruvate in a physiologically irreversible reaction. Under aerobic conditions the NADH +H+ can be reoxidized to NAD+ via electron transport to yield additional ATP, while under anaerobic conditions or in cells lacking mitochondria NAD+ can be regenerated via the reduction of pyruvate to lactate.
Evidence (PubMed): 16051738

Part of: Glucose metabolism
Sub-pathways:
- Regulation of Glucokinase by Glucokinase Regulatory Protein
- Regulation of glycolysis by fructose 2,6-bisphosphate metabolism

Steps in order:

Reaction 1: HK1,2,3,GCK,HKDC1 phosphorylate Glc to form G6P
Equation: Glc + ATP → ADP + G6P + H+
Location: cytosol
Catalyst: GCK, HK1, HK2, HK3, glucokinase activity (active unit: GCK, HK1, HK2, HK3) (EC 2.7.1.2)
Cytosolic glucokinase and the three isoforms of hexokinase catalyze the irreversible reaction of glucose and ATP to form glucose 6 phosphate and ADP. In the body glucokinase is found only in hepatocytes and pancreatic beta cells. Glucokinase and the hexokinase enzymes differ in that glucokinase has a higher Km than the hexokinases and is less readily inhibited by the reaction product. As a result, glucokinase should be inactive in the fasting state when glucose concentrations are low but in the fed state should have an activity proportional to glucose concentration. These features are thought to enable efficient glucose uptake and retention in the liver, and to function as a sensor of glucose concentration coupled to insulin release in pancreatic beta cells (Thorens 2001). Glucokinase mutations are associated with MODY2, a heritable early onset form of type II diabetes (Tanizawa et al. 1991; Takeda et al. 1993). Three human hexokinase enzymes, which differ in their expression patterns have been characterized, HK1 (Aleshin et al. 1998), HK2 (Lehto et al. 1995), and HK3 (Rijksen at al. 1982).
An additional gene product, HKDC1, although not classically associated with glycolysis in adult tissues, has hexokinase activity in vitro and may have a role in glucose homeostasis during embryonic development (Guo et al. 2015; Pusik et al. 2019; Zapater et al. 2022). HKDC1 has therefore been annotated here as a candidate member of the set of enzymes that mediates glucose phosphorylation.
Where:
  Glc = D-glucopyranose
  G6P = alpha-D-glucose 6-phosphate(2-)
  GCK, HK1, HK2, HK3 = any of GCK, HK1, HK2, HK3, HKDC1
Evidence (PubMed): 25648650, 30517626, 7150652, 8786021, 34782236, 11780755, 8325892, 1871135, 9493266
Follows, from another pathway: NEUROD1- and PDX1-dependent synthesis of glucokinase (GCK) protein (in Regulation of gene expression in beta cells)
Leads to: step 2, step 4
Leads on, in another pathway, to: G6PD multimers dehydrogenate G6P (in Pentose phosphate pathway); PGM1:Mg2+ isomerises G6P to G1P (in Glycogen synthesis)

Reaction 2: PGM2L1:Mg2+ phosphorylates G6P to G1,6BP
Equation: G6P + 1,3BPG → G1,6BP + 3PG + H+
Location: cytosol
Catalyst: PGM2L1:Mg2+, glucose-1,6-bisphosphate synthase activity (active unit: PGM2L1) (EC 2.7.1.106)
1,3-bisphosphoglycerate (1,3BPG) is the first energy rich intermediate of glycolysis. Cytosolic glucose 1,6-bisphosphate synthase (PGM2L1) utilises 1,3BPG as a phosphate donor to phosphorylate a series of 1-phosphate sugars. Although 5- and 6-phosphate sugars are poor substrates for PGM2L1, glucose 6-phosphate (G6P) is the exception (Maliekal et al. 2007, Veiga-da-Cunha et al. 2008). PGM2L1 complexed with Mg2+ as cofactor, phosphorylates G6P to glucose 1,6-bisphosphate (G1,6BP), a cofactor for phosphomutases and a putative regulator of glycolysis. PGM2L1 is mainly expressed in brain where its activity is particularly high (Maliekal et al. 2007).
Where:
  1,3BPG = 3-phosphonato-D-glyceroyl phosphate(4-)
  G1,6BP = alpha-D-glucose 1,6-bisphosphate(4-)
  3PG = 3-phosphonato-D-glycerate(3-)
  PGM2L1:Mg2+ = complex of PGM2L1, Mg2+
Evidence (PubMed): 18927083, 17804405
Follows, from another pathway: GPI dimer isomerizes Fru(6)P to G6P (in Gluconeogenesis)
Leads to: step 11

Reaction 3: ADPGK:Mg2+ phosphorylates Glc to G6P
Equation: Glc + ADP → AMP + G6P + H+
Location: cytosol
Catalyst: ADPGK:Mg2+ [endoplasmic reticulum membrane], ADP-specific glucokinase activity (active unit: ADPGK) (EC 2.7.1.147)
Glucose phosphorylation is a central event in cellular metabolism. ADP-dependent glucokinase (ADPGK) can phosphorylate glucose (Glc) using ADP as the phosphate donor to glucose 6-phosphate (G6P). To date, it has not been established whether this phosphorylation supports a significant role in priming glucose for a metabolic fate other than glycolysis (Richter et al. 2012). Studies of metabolic changes during T cell activation suggest a role for it there (Kaminski et al. 2012).
Where:
  ADPGK:Mg2+ = complex of Mg2+, ADPGK
Evidence (PubMed): 22219026, 23168256
Leads to: step 4

Reaction 4: GPI dimer isomerizes G6P
Equation: G6P → Fru(6)P
Location: cytosol
Catalyst: GPI dimer, glucose-6-phosphate isomerase activity (active unit: GPI) (EC 5.3.1.9)
Cytosolic phosphoglucose isomerase catalyzes the reversible interconversion of glucose 6-phosphate and fructose 6-phosphate (Tsuboi et al. 1958; Noltmann 1972; Bloxham and Lardy 1973). The active form of the enzyme is a homodimer (Read et al. 2001). Mutations in the enzyme are associated with hemolytic anemia (Xu and Beutler 1994).
Where:
  Fru(6)P = beta-D-fructofuranose 6-phosphate(2-)
  GPI dimer = complex of 2 GPI
Evidence (PubMed): 11371164, 7989588, 13538944
Leads to: step 6
Leads on, in another pathway, to: PFKFKB dimer phosphorylates Fru(6)P (in Regulation of glycolysis by fructose 2,6-bisphosphate metabolism); GFPT1,2 transfer an amino group from L-Gln to F6P to form GlcN6P (in Synthesis of UDP-N-acetyl-glucosamine); TALDO1 transforms Fru(6)P and E4P to sedoheptulose 7-phosphate and GA3P (in Pentose phosphate pathway); TKT dimer transfers two-carbon ketol group onto GA3P (in Pentose phosphate pathway); MPI isomerises Fru6P to Man6P (in Synthesis of GDP-mannose)

Reaction 5: GNPDA1,2 hexamers deaminate GlcN6P to Fru(6)P
Equation: GlcN6P + H2O → NH4+ + Fru(6)P
Location: cytosol
Catalyst: GNPDA1,2 hexamers, glucosamine-6-phosphate deaminase activity (active unit: GNPDA1,2 monomers) (EC 3.5.99.6)
Glucosamine-6-phosphate isomerases 1 and 2 (GNPDA1, 2) catalyse the reversible deamination and with an aldo/keto isomerisation of D-glucosamine 6-phosphate (GlcN6P) to D-fructose 6-phosphate (Fru(6)P) and ammonia (NH3). GNDPA1 and 2 function as homohexamers in the cytosol. This reaction could provide a source of energy from catabolic pathways of hexosamines found in glycoproteins and glycolipids (Wolosker et al. 1998, Zhang et al. 2003, Arreola et al. 2003).
Where:
  GlcN6P = alpha-D-glucosamine 6-phosphate(1-)
  GNPDA1,2 hexamers = any of GNPDA1 hexamer, GNPDA2 hexamer
  GNPDA1 hexamer = complex of 6 GNPDA1
  GNPDA2 hexamer = complex of 6 GNPDA2
Evidence (PubMed): 12616532, 9438414, 12965206
Follows, from another pathway: AMDHD2 hydrolyses GlcNGc-6-P to GlcN6P and CCA (in Synthesis of UDP-N-acetyl-glucosamine); GFPT1,2 transfer an amino group from L-Gln to F6P to form GlcN6P (in Synthesis of UDP-N-acetyl-glucosamine)
Leads to: step 6

Reaction 6: PFK tetramer phosphorylates Fru(6)P
Equation: Fru(6)P + ATP → F1,6PP + ADP + H+
Location: cytosol
Catalyst: PFK tetramer, 6-phosphofructokinase activity (active unit: PFK monomer) (EC 2.7.1.11)
Activated by: AMP | D-Fructose 2,6-bisphosphate | ADP
Inhibitors (-): Citrate | ATP
Cytosolic phosphofructokinase 1 catalyzes the reaction of fructose 6-phosphate and ATP to form fructose 1,6-bisphosphate and ADP. This reaction, irreversible under physiological conditions, is the rate limiting step of glycolysis. Phosphofructokinase 1 activity is allosterically regulated by ATP, citrate, and fructose 2,6-bisphosphate.
Phosphofructokinase 1 is active as a tetramer (higher order multimers, not annotated here, may form in vivo). Two isoforms of phosphofructokinase 1 monomer, L and M, are widely expressed in human tissues; a third isoform, P, is abundant in platelets. Different tissues can contain different homotetramers or heterotetramers: L4 in liver, M4 in muscle, and all possible heterotetramers, L4, L3M, L2M2, LM3, and M4, in red blood cells, for example (Eto et al. 1994; Raben et al. 1995; Vora et al. 1980, 1987; Vora 1981). Heterotetramers and homotetramers show very similar enzymatic activities (Vora 1981); only homotetrameric forms are annotated here.
Where:
  F1,6PP = beta-D-fructofuranose 1,6-bisphosphate(4-)
  PFK tetramer = any of phosphofructokinase, L4 complex, phosphofructokinase, M4 complex, phosphofructokinase, P4 complex
  phosphofructokinase, L4 complex = complex of 4 PFKL
  phosphofructokinase, M4 complex = complex of 4 PFKM
  phosphofructokinase, P4 complex = complex of 4 PFKP
  D-Fructose 2,6-bisphosphate = beta-D-fructofuranose 2,6-bisphosphate(4-)
Evidence (PubMed): 7825568, 8117307, 6451249, 6444721, 2960695
Leads to: step 7

Reaction 7: Aldolase tetramer cleaves F1,6PP
Equation: F1,6PP → GA3P + DHAP
Location: cytosol
Catalyst: aldolase tetramer, fructose-bisphosphate aldolase activity (active unit: aldolase monomer) (EC 4.1.2.13)
Cytosolic aldolase catalyzes the cleavage of D-fructose 1,6-bisphosphate to yield dihydroxyacetone phosphate and D-glyceraldehyde 3-phosphate. The active form of aldolase is a homotetramer. Three aldolase isozymes have been identified which differ in their patterns of expression in various adult tissues and during development but are otherwise functionally indistinguishable (Ali and Cox 1995; Freemont et al. 1984, 1988).
Where:
  GA3P = D-glyceraldehyde 3-phosphate(2-)
  DHAP = glycerone phosphate(2-)
  aldolase tetramer = any of fructose-bisphosphate aldolase A, class I holoenzyme, ALDOB tetramer, fructose-bisphosphate aldolase C, class I holoenzyme
  fructose-bisphosphate aldolase A, class I holoenzyme = complex of 4 ALDOA
  ALDOB tetramer = complex of 4 ALDOB
  fructose-bisphosphate aldolase C, class I holoenzyme = complex of 4 ALDOC(1-364)
Evidence (PubMed): 7717389, 3355497, 6696436
Leads to: step 8

Reaction 8: TPI1 dimer isomerizes DHAP to GA3P
Equation: DHAP → GA3P
Location: cytosol
Catalyst: TPI1 dimer, triose-phosphate isomerase activity (active unit: TPI1) (EC 5.3.1.1)
Cytosolic triose phosphate isomerase catalyzes the freely reversible interconversion of dihydroxyacetone phosphate and glyceraldehyde 3-phosphate (Lu et al. 1984). The active form of the enzyme is a homodimer (Kinoshita et al. 2005).
Where:
  TPI1 dimer = complex of 2 TPI1
Evidence (PubMed): 16511037, 6434534
Follows, from another pathway: ALDOB tetramer cleaves Fru-1-P to GA and DHAP (in Fructose catabolism)
Leads to: step 9
Leads on, in another pathway, to: TKT dimer transfers two-carbon ketol group onto GA3P (in Pentose phosphate pathway)

Reaction 9: GADPH tetramer dehydrogenates GA3P
Equation: GA3P + Pi + NAD → NADH + 1,3BPG + H+
Location: cytosol
Catalyst: GAPDH tetramers, glyceraldehyde-3-phosphate dehydrogenase (NAD+) (phosphorylating) activity (active unit: GAPDH monomers) (EC 1.2.1.12)
Cytosolic glyceraldehyde 3-phosphate dehydrogenase catalyzes the reversible reaction of glyceraldehyde 3-phosphate, orthophosphate, and NAD+ to form NADH + H+ and 1,3-bisphosphoglycerate, the first energy rich intermediate of glycolysis. The biochemical details of this reaction were worked out by C and G Cori and their colleagues (Taylor et al. 1948; Cori et al. 1948).
While there are multiple human glyceraldehyde 3-phosphate dehydrogenase-like pseudogenes, there is only one glyceraldehyde 3-phosphate dehydrogenase gene expressed in somatic tissue (Benham and Povey 1989; Heinz and Freimuller 1982; Ercolani et al. 1988), and studies of aged human erythrocytes suggest that variant forms of the enzyme arise as a result of post-translational modifications (Edwards et al. 1976). There is, however, an authentic second isoform of glyceraldehyde 3-phosphate dehydrogenase whose expression is confined to spermatogenic cells of the testis (Welch et al. 2000).
Where:
  GAPDH tetramers = any of glyceraldehyde-3-phosphate dehydrogenase tetramer, glyceraldehyde-3-phosphate dehydrogenase, testis-specific, tetramer
  glyceraldehyde-3-phosphate dehydrogenase tetramer = complex of 4 GAPDH
  glyceraldehyde-3-phosphate dehydrogenase, testis-specific, tetramer = complex of 4 GAPDHS
Evidence (PubMed): 3170585, 18910716, 10714828, 7144574, 18910717, 2793178, 183598
Follows, from another pathway: ATP + D-glyceraldehyde => ADP + D-glyceraldehyde 3-phosphate (in Fructose catabolism)
Leads to: step 14, step 10
Leads on, in another pathway, to: PGM1:Mg2+ isomerises G1P to G6P (in Glycogen breakdown (glycogenolysis)); MDH1 reduces OA (in Malate-aspartate shuttle)

Reaction 10: PGK complexes dephosphorylate 1,3BPG
Equation: ADP + 1,3BPG → 3PG + ATP
Location: cytosol
Catalyst: PGK complexes, phosphoglycerate kinase activity (active unit: PGK monomers) (EC 2.7.2.3)
Cytosolic phosphoglycerate kinase (PGK) catalyzes the reaction of ADP and 1,3-bisphosphoglycerate (1,3BPG) to form D glyceraldehyde 3-phosphate (3PG) and ATP. The active form of the enzyme is a monomer and requires Mg++ (Yoshida and Watanabe 1972; Huang et al. 1980a,b). This is the first substrate level phosphorylation reaction in glycolysis. Two PGK isoforms are known: PGK1 is widely expressed in the body while PGK2 (Chen et al. 1976; McCarrey & Thomas 1987) appears to be confined to sperm cells.
Where:
  PGK complexes = any of PGK1 complex, PGK2 complex
  PGK1 complex = complex of PGK1, Mg2+
  PGK2 complex = complex of Mg2+, PGK2
Evidence (PubMed): 5009693, 1278465, 3453121, 7391027, 6771269
Leads to: step 11

Reaction 11: PGAM dimers isomerise 3PG to 2PG
Equation: 3PG → 2PG
Location: cytosol
Catalyst: PGAM dimers, phosphoglycerate mutase activity (active unit: PGAM monomers) (EC 5.4.2.11, 5.4.2.12)
Cytosolic phosphoglycerate mutase catalyzes the reversible isomerisation of 3- and 2-phosphoglycerate. The active form of the enzyme is a dimer. There are two isoforms of this enzyme, PGAM1 (isoform B, widely expressed in non-muscle tissue) and PGAM2 (isoform M, expressed in muscle) (Blouquit et al. 1988; Omenn and Cheung 1974; Repiso et al. 2005; Tsujino et al. 1993).
Where:
  2PG = 2-phosphonato-D-glycerate(3-)
  PGAM dimers = any of phosphoglycerate mutase 1 dimer, phosphoglycerate mutase 2 dimer
  phosphoglycerate mutase 1 dimer = complex of 2 PGAM1
  phosphoglycerate mutase 2 dimer = complex of 2 PGAM2
Evidence (PubMed): 15710582, 2846554, 4827367, 8447317
Leads to: step 12

Reaction 12: Enolase dimers dehydrates 2PG
Equation: 2PG → PEP + H2O
Location: cytosol
Catalyst: enolase dimer, phosphopyruvate hydratase activity (active unit: ENO monomers) (EC 4.2.1.11)
Cytosolic enolase catalyzes the reversible reaction of 2 phosphoglycerate to form phosphoenolpyruvate and water, elevating the transfer potential of the phosphoryl group.
Enolase is a homodimer and requires Mg++ for activity. Three isozymes have been purified and biochemically characterized. The alpha isoform is expressed in many normal human tissues (Giallongo et al. 1986). The beta isoform is expressed in muscle. Evidence for its function in vivo in humans comes from studies of a patient in whom a point mutation in the gene encoding the enzyme was associated specifically with reduced enolase activity in muscle extracts and with other symptoms consistent with a defect in glycolysis (Comi et al. 2001). The gamma isoform of human enolase is normally expressed in neural tissue and is of possible clinical interest as a marker of some types of neuroendocrine and lung tumors (McAleese et al. 1988). Biochemical studies of the homologous rat proteins indicate that both homo- and heterodimers of enolase form and are enzymatically active (Rider and Taylor 1974).
A fourth candidate isozyme, ENO4, has been identified in the human and mouse genomes. The mouse form of the gene encodes a protein with enolase activity that is expressed in sperm and whose disruption is associated with abnormal sperm morphology (Nakamura et al. 2013).
Where:
  PEP = phosphonatoenolpyruvate
  enolase dimer = any of enolase 1 dimer, (alpha), enolase 2 dimer, (gamma, neuronal), enolase 3 dimer, (beta, muscle), enolase 4 dimer
  enolase 1 dimer, (alpha) = complex of Mg2+, 2 ENO1
  enolase 2 dimer, (gamma, neuronal) = complex of Mg2+, 2 ENO2
  enolase 3 dimer, (beta, muscle) = complex of 2 ENO3, Mg2+
  enolase 4 dimer = complex of 2 ENO4, Mg2+
Evidence (PubMed): 3529090, 11506403, 23446454, 2462567, 3208766, 4413246
Leads to: step 13

Reaction 13: Pyruvate kinase dephosphorylates PEP to PYR
Equation: PEP + ADP + H+ → ATP + Pyruvate
Location: cytosol
Catalyst: pyruvate kinase tetramer, pyruvate kinase activity (active unit: pyruvate kinase monomer) (EC 2.7.1.40)
Activated by: F1,6PP
Inhibitors (-): PolyUb-PKM-1 | Ac-CoA | cAMP | ATP [nucleoplasm]
Cytosolic pyruvate kinase catalyzes the transfer of a high-energy phosphate from phosphoenolpyruvate to ADP, forming pyruvate and ATP. This reaction, an instance of substrate-level phosphorylation, is essentially irreversible under physiological conditions.
Four isozymes of human pyruvate kinase have been described, L, R, M1 and M2. Isozymes L and R are encoded by alternatively spliced transcripts of the PKLR gene; isozymes M1 and M2 are encoded by alternatively spliced transcripts of PKM2. In the body, L pyruvate kinase is found in liver (Tani et al. 1988), R in red blood cells (Kanno et al. 1991), M1 in muscle, heart and brain (Takenaka et al. 1991), and M2 in early fetal tissues and tumors (e.g., Lee et al. 2008). In all cases, the active form of the enzyme is a homotetramer, activated by fructose 1,6-bisphosphate (Valentini et al. 2002; Dombrauckas et al. 2005). Mutations in PKLR have been associated with hemolytic anemias (e.g., Zanella et al. 2005).
Where:
  pyruvate kinase tetramer = any of pyruvate kinase M1 complex, pyruvate kinase M2 complex, pyruvate kinase L complex, pyruvate kinase R complex
  pyruvate kinase M1 complex = complex of Mg2+, 4 PKM-1, K+
  pyruvate kinase M2 complex = complex of 4 PKM-2, Mg2+, K+
  pyruvate kinase L complex = complex of 4 PKLR-2, Mg2+, K+
  pyruvate kinase R complex = complex of 4 PKLR-1, Mg2+, K+
  PolyUb-PKM-1: with ubiquitinylated lysine
  Ac-CoA = acetyl-CoA(4-)
  cAMP = 3',5'-cyclic AMP(1-)
Evidence (PubMed): 15982340, 34383978, 3126495, 11960989, 2040271, 18191611, 15996096, 1896471
Follows, from another pathway: Transcriptional activation of PKLR gene by ChREBP:MLX (in ChREBP activates metabolic gene expression)
Leads on, in another pathway, to: MPC1:MPC2 imports PYR, H+ to mitochondrial matrix (in Pyruvate metabolism); Cytosolic H2O2 decarboxylates PYR to acetate (in Pyruvate metabolism); LDH tetramer reduces PYR to LACT (in Pyruvate metabolism); VDAC1 transports PYR from cytosol to mitochondrial intermembrane space (in Pyruvate metabolism)

Reaction 14: BPGM dimer isomerises 1,3BPG to 2,3BPG
Equation: 1,3BPG → 2,3BPG + H+
Location: cytosol
Catalyst: BPGM dimer, bisphosphoglycerate mutase activity (active unit: BPGM) (EC 5.4.2.4)
Bisphosphoglycerate mutase (BPGM) is an erythrocyte-specific trifunctional enzyme. One of its functions is the isomerisation of 1,3-bisphosphoglycerate (1,3BPG) to 2,3-bisphosphoglycerate (2,3BPG) (Rose 1968). In red blood cells, 2,3BPG is the main allosteric effector of hemoglobin, binding preferentially to the deoxygenated hemoglobin tetramer, thus reducing oxygen affinity (Arnone 1972).
Where:
  2,3BPG = 2,3-bisphosphonato-D-glycerate(5-)
  BPGM dimer = complex of 2 BPGM
Evidence (PubMed): 5687724, 4555506
Follows, from another pathway: PGK complexes (PGK1,2) phosphorylate 3PG to form 1,3BPG (in Gluconeogenesis)

Genes (sub-pathways included) (73): AAAS, ADPGK, ALDOA, ALDOB, ALDOC, BPGM, ENO1, ENO2, ENO3, ENO4, GAPDH, GAPDHS, GCK, GCKR, GNPDA1, GNPDA2, GPI, HK1, HK2, HK3, HKDC1, NDC1, NUP107, NUP133, NUP153, NUP155, NUP160, NUP188, NUP205, NUP210, NUP214, NUP35, NUP37, NUP42, NUP43, NUP50, NUP54, NUP58, NUP62, NUP85, NUP88, NUP93, NUP98, PFKFB1, PFKFB2, PFKFB3, PFKFB4, PFKL, PFKM, PFKP, PGAM1, PGAM2, PGK1, PGK2, PGM2L1, PKLR, PKM, POM121, POM121C, PPP2CA, PPP2CB, PPP2R1A, PPP2R1B, PPP2R5D, PRKACA, PRKACB, PRKACG, RAE1, RANBP2, SEC13, SEH1L, TPI1, TPR